EC 3.1.3.B4: phosphatidylinositol-4-phosphate phosphatase (BRENDA)
MetaCyc pathways: 3-phosphoinositide degradation

Protein:
- Saccharomyces cerevisiae, Homo sapiens, Drosophila melanogaster, Mus musculus, Plasmodium falciparum [Brice 2009, Lorente-Rodriguez 2011, Cheong 2010, Zhong 2012, Cai 2014, Wood 2012, Tani 2014, Del Bel 2018a, Zewe 2018, Lim 2019, Park 2019, Hsu 2015, Sohn 2016, Theriault 2017, Charman 2017, Del Bel 2018b]
- SAC7 (Q9C5G5); Arabidopsis thaliana [Thole 2008]

Natural substrates and products:
- Sac1, a phosphoinositide lipid phosphatase, removes the phosphate residue from the inositol head group of phosphatidylinositol-4-phosphate; Saccharomyces cerevisiae [Lorente-Rodriguez 2011]
- SacI is in complex with Vps74, a phosphatidylinositol 4-kinase effector; Saccharomyces cerevisiae [Cai 2014]
- Vps74 (a PI4K effector required to maintain residence of a subset of Golgi proteins) binds directly to the catalytic domain of Sac1. Vps74 is a sensor of Pt¬dIns4P level on medial Golgi cisternae that directs Sac1-mediated dephosphosphorylation of this pool of PtdIns4P; Saccharomyces cerevisiae [Wood 2012]
- phosphatidylinositol 4-phosphate + H2O -> phosphatidylinositol + phosphate; Drosophila melanogaster, Saccharomyces cerevisiae, Homo sapiens [Del Bel 2018a, Zewe 2018, Lim 2019, Park 2019, Sohn 2016, Charman 2017, Del Bel 2018b]

Substrates and products:
- Sac1 is active on PI(5)P, PI(4)P, PI(3)P, with low activity on PI(3,5)P2, and with no activity on other phosphoinositides; Saccharomyces cerevisiae [Zhong 2012]
- the enzyme shows no activity on either phosphatidylinositol 4,5-bisphosphate or phosphatidylinositol 3,4,5-triphosphate; Mus musculus [Hsu 2015]
- 1,2-dihexadecanoyl-sn-glycero-phospho-1-D-myo-inositol 4-phosphate + H2O -> 1,2-dihexadecanoyl-sn-glycero-phospho-1-D-myo-inositol + phosphate; Arabidopsis thaliana [Thole 2008]
- phosphatidylinositol 4-phosphate + H2O -> phosphatidylinositol + phosphate (preferred substrate); Saccharomyces cerevisiae [Zhong 2012, Cai 2014, Del Bel 2018b]
- phosphatidylinositol 4-phosphate + H2O -> phosphatidylinositol + phosphate (the enzyme specifically hydrolyzes phosphatidylinositol 4-phosphate in vitro); Mus musculus [Hsu 2015]

Activators (+):
- phosphatidylinositol (allosteric activation); Saccharomyces cerevisiae [Zhong 2012]
- phosphatidylserine (allosteric activation); Saccharomyces cerevisiae [Zhong 2012]

Inhibitors (-):
- bis-peroxovanadates; Saccharomyces cerevisiae [Zewe 2018]
- H2O2; Homo sapiens [Park 2019]
- H2O2 (the enzyme undergoes reversible inactivation when its catalytic Cys389 residue is oxidized by exogenous H2O2 to form an intramolecular disulfide with Cys392); Homo sapiens [Lim 2019]
- hydrogen peroxide; Saccharomyces cerevisiae [Zewe 2018]
- N-ethylmaleimide (NEM inactivation of Sac1 wild-type completely prevents its inhibitory activity in two-stage fusion reactions compared to mock treated Sac1 wild-type); Saccharomyces cerevisiae [Lorente-Rodriguez 2011]

kcat:
- Sac1 shows a sigmoidal kinetic behavior. Sac1 undergoes an allosteric activation; Saccharomyces cerevisiae [Zhong 2012]

Specific activity:
- activity of Sac1 can be modulated by the lipid composition of the membrane bilayer; Saccharomyces cerevisiae [Zhong 2012]

Function:
- malfunction (RNAi-mediated knockdown of SAC1 causes changes in Golgi morphology and mislocalization of Golgi enzymes. Enzymes involved in glycan processing, such as mannosidase II and Nacetylglucosamine transferase I, redistribute to aberrant intracellular structures and to the cell surface in SAC1 knockdown cells. SAC1 depletion also induces a unique pattern of Golgi-specific defects in N- and O-linked glycosylation, phenotype, overview. SAC1 knockdown allows alpha2,6 sialyltransferase to more effectively compete against Core 2 transferase); Homo sapiens [Cheong 2010]
- malfunction (disruption of the Sac1-Vps74 interface results in a broader distribution of phosphatidylinositol 4-phosphate within the Golgi apparatus and failure to maintain residence of a medial Golgi mannosyltransferase); Saccharomyces cerevisiae [Cai 2014]
- malfunction (genomic ablation of the enzyme causes perturbation on transferrin and integrin recycling as well as defects in cell migration); Mus musculus [Hsu 2015]
- malfunction (the rate of biosynthesis of phosphatidylserine in sac1 deleted cells is significantly lower than that in wild-type cells. An abnormal phosphatidylserine distribution in sac1 deleted cells is observed when a specific probe for phosphatidylserine is expressed); Saccharomyces cerevisiae [Tani 2014]
- metabolism (the enzyme regulates oxysterol-binding protein activity); Saccharomyces cerevisiae [Charman 2017]
- physiological function (SAC1 organizes phosphatidylinositol-4-phosphate distribution between the Golgi complex and the trans-Golgi-network, which is instrumental for resident enzyme partitioning and Golgi morphology); Homo sapiens [Cheong 2010]
- physiological function (deletion of SAC1 encoding a PtdIns(4)P phosphatase, increases levels of most sphingolipid species, including sphingoid bases, sphingoid base phosphates, and phytoceramide. Deletion of SAC1 dramatically reduces inositol phosphosphingolipids, which result from the addition of a PtdIns-derived phosphoinositol head group to ceramides through Aur1p. Deletion of SAC1 decreases PtdIns dramatically in both steady-state and pulse labeling studies, suggesting that the observed effects on sphingolipids may result from modulation of the availability of PtdIns as a substrate for Aur1p); Saccharomyces cerevisiae [Brice 2009]
- physiological function (in Drosophila development, the enzyme regulates JNK signaling, attenuates Hedgehog signaling, and regulates axon guidance in the embryonic central nervous system. The enzyme is required for postembryonic synaptic maturation and neuronal cell maintenance); Drosophila melanogaster [Del Bel 2018b]
- physiological function (mutant Sac1 C392S is a potent inhibitor of fusion of coat protein complex II, COPII, vesicles with Golgi compartments whereas the Sac1 WT protein does not display an equal inhibitory effect. The inhibitory effects of Sac1 wild-type are likely due to catalytic activity of the enzyme and not due to lipid ligand binding. Pretreatment of acceptor membranes with 50 microM Sac1 wild-type also causes an accumulation of diffusible vesicles in budding reactions and strong inhibition of SNARE complex formation); Saccharomyces cerevisiae [Lorente-Rodriguez 2011]
- physiological function (the enzyme is crucial for normal eye development and required for promoting microtubule stability); Drosophila melanogaster [Del Bel 2018a]
- physiological function (the enzyme is required for survival during the asexual erythrocytic stages of Plasmodium falciparum); Plasmodium falciparum [Theriault 2017]

Expression:
- up-regulated (PS overproduction Increases enzyme activity); Saccharomyces cerevisiae [Sohn 2016]
- up-regulated (the enzyme is constitutively expressed throughout the asexual blood stages); Plasmodium falciparum [Theriault 2017]

Localisation:
- a certain proportion of SAC1 remains localized at the Golgi during cell proliferation and colocalized with mannosidase II; Homo sapiens [Cheong 2010]
- endoplasmic reticulum; Saccharomyces cerevisiae, Homo sapiens, Plasmodium falciparum [Lorente-Rodriguez 2011, Zewe 2018, Lim 2019, Sohn 2016, Theriault 2017, Charman 2017]
- endoplasmic reticulum (majority of SAC1 translocates from the Golgi to the endoplasmic reticulum when quiescent cells are stimulated by growth factors); Homo sapiens [Cheong 2010]
- endosome; Mus musculus, Drosophila melanogaster, Saccharomyces cerevisiae [Hsu 2015, Del Bel 2018b]
- Golgi apparatus; Saccharomyces cerevisiae, Homo sapiens, Plasmodium falciparum, Drosophila melanogaster [Cai 2014, Lim 2019, Park 2019, Sohn 2016, Theriault 2017, Charman 2017, Del Bel 2018b]
- Golgi apparatus (Vps74-Sac1 complexe is localised in the Golge apparatus); Saccharomyces cerevisiae [Wood 2012]
- Golgi apparatus (majority of SAC1 translocates from the Golgi to the endoplasmic reticulum when quiescent cells are stimulated by growth factors); Homo sapiens [Cheong 2010]
- membrane (RHD4 is selectively recruited to RabA4blabeled membranes that are involved in polarized expansion of root hair cells); Arabidopsis thaliana [Thole 2008]
- membrane (an integral membrane protein); Drosophila melanogaster, Saccharomyces cerevisiae [Del Bel 2018b]
- microsome; Saccharomyces cerevisiae [Lorente-Rodriguez 2011]

Source tissue:
- A-431 cell; Homo sapiens [Lim 2019, Park 2019]
- AD-293 cell; Homo sapiens [Lim 2019]
- brain (highest expression); Mus musculus [Hsu 2015]
- central nervous system; Drosophila melanogaster [Del Bel 2018b]
- eye; Drosophila melanogaster [Del Bel 2018a]
- heart (low expression); Mus musculus [Hsu 2015]
- HeLa cell; Homo sapiens [Lim 2019]
- hypothalamus (high expression); Mus musculus [Hsu 2015]
- lung; Mus musculus [Hsu 2015]
- N2A cell; Mus musculus [Hsu 2015]
- pancreas; Mus musculus [Hsu 2015]
- root hair; Arabidopsis thaliana [Thole 2008]
- schizont; Plasmodium falciparum [Theriault 2017]
- trophozoite; Plasmodium falciparum [Theriault 2017]

Variants:
- usage of the recombinant Sac1p Sac1 phosphatase activity to deplete phosphatidylinositol-4-phosphate from semi-intact cell membranes, method development and optimization, overview; Saccharomyces cerevisiae [Lorente-Rodriguez 2011]
- C392S (catalytically inactive mutant); Saccharomyces cerevisiae [Lorente-Rodriguez 2011]
- C392S (inactive mutant does not rescue the defect of Sac1 deletion); Saccharomyces cerevisiae [Tani 2014]
- C392S (mutant is stable and displays a profile similar to that of the wild-type protein as determined by gel filtration chromatography. Mutant shows no activity); Saccharomyces cerevisiae [Zhong 2012]
- C392S (mutation leads to inactivation); Saccharomyces cerevisiae [Cai 2014]
- C458S (catalytically inactive); Mus musculus [Hsu 2015]
- D394N (mutant is stable and displays a profile similar to that of the wild-type protein as determined by gel filtration chromatography. Mutant shows no activity); Saccharomyces cerevisiae [Zhong 2012]
- D397N (mutant is stable and displays a profile similar to that of the wild-type protein as determined by gel filtration chromatography. Mutant shows no activity); Saccharomyces cerevisiae [Zhong 2012]
- DELTA2-460 (a truncated Sac1 mutant (Sac1(2-460), truncated at the end of the structured region) exhibits essentially no PtdIns4P phosphatase activity. In contrast to full-length version, presence of PtdIns4P in liposomes does not elicit substantial membrane binding by the truncated mutant Sac1(2-460), suggesting that residues 461-511 are important for substrate recognition); Saccharomyces cerevisiae [Cai 2014]
- G449S (no activity); Arabidopsis thaliana [Thole 2008]
- R207Q (mutant is stable and displays a profile similar to that of the wild-type protein as determined by gel filtration chromatography. Mutant is active but with reduced allosteric kinetics compared to that of the wild-type enzyme. Mutant shows a reduced allosteric effect of the R207Q mutation which is likely due to the reduced affinity for allosteric activators); Saccharomyces cerevisiae [Zhong 2012]
- R256Q (mutant is stable and displays a profile similar to that of the wild-type protein as determined by gel filtration chromatography. Mutant shows no activity); Saccharomyces cerevisiae [Zhong 2012]
- R398Q (mutant is stable and displays a profile similar to that of the wild-type protein as determined by gel filtration chromatography. Mutant shows no activity); Saccharomyces cerevisiae [Zhong 2012]

Subunits:
- x * 128000, SDS-PAGE; Mus musculus [Hsu 2015]
- x * 65000, SDS-PAGE; Saccharomyces cerevisiae [Del Bel 2018b]
- dimer (using ultracentrifugation enzyme exhibits two peaks with sedimentation coefficients of 3.1 S (55 kDa) and 4.3 S (96 kDa), corresponding to monomeric (80%) and dimeric (20%) forms of the protein, respectively); Saccharomyces cerevisiae [Zhong 2012]
- monomer (using ultracentrifugation enzyme exhibits two peaks with sedimentation coefficients of 3.1 S (55 kDa) and 4.3 S (96 kDa), corresponding to monomeric (80%) and dimeric (20%) forms of the protein, respectively. 95% of the protein is monomeric when the protein concentration is reduced to 0.1 mg/mL); Saccharomyces cerevisiae [Zhong 2012]

Molecular weight:
- 55000 Da (monomer, ultracentrifugation); Saccharomyces cerevisiae [Zhong 2012]
- 96000 Da (dimer, ultracentrifugation); Saccharomyces cerevisiae [Zhong 2012]

pH range:
- 7.5 (assay at); Saccharomyces cerevisiae [Cai 2014]

Temperature optimum:
- 25 °C (assay at room temperature); Saccharomyces cerevisiae [Cai 2014]

Crystal structure:
- hanging drop vapor diffusion method, using 0.2 M ammonium sulfate, 0.1 M Tris-HCl, pH 8.0, and 20% (w/v) PEG3350; Mus musculus [Hsu 2015]
- the crystal structure of yeast Sac1-HD (residues 2-449) is determined in a 1:1 complex with Vps74 (residues 64-341); Saccharomyces cerevisiae [Cai 2014]

Cloning:
- expressed in COS-7 cells; Saccharomyces cerevisiae [Zewe 2018, Sohn 2016]
- expressed in Escherichia coli; Mus musculus [Hsu 2015]
- expressed in Escherichia coli as a His-tagged fusion protein; Saccharomyces cerevisiae [Zhong 2012]
- expressed in Escherichia coli Rosetta cells; Arabidopsis thaliana [Thole 2008]
- expressed in HeLa cells; Drosophila melanogaster [Del Bel 2018a]
- expressed in HeLa cells and primary human fibroblasts; Saccharomyces cerevisiae [Charman 2017]
- recombinant expression of GFP-tagged SAC1, which is distributed throughout the Golgi complex, but is virtually absent from trans-Golgi network membranes, in HeLa cells; Homo sapiens [Cheong 2010]

Purification:
- Co2+ resin column chromatography and gel filtration; Mus musculus [Hsu 2015]
- glutathione Sepharose bead chromatography; Arabidopsis thaliana [Thole 2008]
- using Ni-NTA chromatography; Saccharomyces cerevisiae [Zhong 2012]

Application:
- usage of the recombinant Sac1p Sac1 phosphatase activity to deplete phosphatidylinositol-4-phosphate from semi-intact cell membranes, method development and optimization, overview; Saccharomyces cerevisiae [Lorente-Rodriguez 2011]

Names used:
- INPP5f; Mus musculus, Drosophila melanogaster, Saccharomyces cerevisiae [Hsu 2015, Del Bel 2018b]
- phosphatidylinositol-4-phosphate phosphatase; Arabidopsis thaliana [Thole 2008]
- phosphoinositide 4-phosphatase; Mus musculus [Hsu 2015]
- phosphoinositide lipid phosphatase; Saccharomyces cerevisiae [Lorente-Rodriguez 2011]
- phosphoinositide phosphatase; Saccharomyces cerevisiae, Drosophila melanogaster [Lorente-Rodriguez 2011, Del Bel 2018a]
- phosphoinositide-phosphatase; Plasmodium falciparum [Theriault 2017]
- PI 4-phosphatase; Mus musculus, Drosophila melanogaster, Saccharomyces cerevisiae [Hsu 2015, Del Bel 2018b]
- PI(4)P phosphatase; Arabidopsis thaliana [Thole 2008]
- PI-4P phosphatase; Saccharomyces cerevisiae [Charman 2017]
- PI4P phosphatase; Drosophila melanogaster, Saccharomyces cerevisiae [Del Bel 2018a, Sohn 2016]
- PtdIns(4)P phosphatase; Homo sapiens [Lim 2019, Park 2019]
- RHD4; Arabidopsis thaliana [Thole 2008]
- Sac1; Saccharomyces cerevisiae, Homo sapiens, Drosophila melanogaster, Plasmodium falciparum [Brice 2009, Cheong 2010, Zhong 2012, Cai 2014, Wood 2012, Tani 2014, Del Bel 2018a, Zewe 2018, Lim 2019, Park 2019, Sohn 2016, Theriault 2017, Charman 2017, Del Bel 2018b]
- Sac1p; Saccharomyces cerevisiae [Lorente-Rodriguez 2011]
- Sac1p-like phosphoinositide phosphatase; Arabidopsis thaliana [Thole 2008]
- Sac1p-phosphatase; Saccharomyces cerevisiae [Lorente-Rodriguez 2011]
- Sac2; Mus musculus [Hsu 2015]

References:
[Thole 2008] Thole, J.M.; Vermeer, J.E.; Zhang, Y.; Gadella, T.W.; Nielsen, E. Root hair defective4 encodes a phosphatidylinositol-4-phosphate phosphatase required for proper root hair development in Arabidopsis thaliana (2008), Plant Cell, 20, 381-395.
[Brice 2009] Brice, S.E.; Alford, C.W.; Cowart, L.A. Modulation of sphingolipid metabolism by the phosphatidylinositol-4-phosphate phosphatase Sac1p through regulation of phosphatidylinositol in Saccharomyces cerevisiae (2009), J. Biol. Chem., 284, 7588-7596.
[Lorente-Rodriguez 2011] Lorente-Rodriguez, A.; Barlowe, C. Requirement for Golgi-localized PI(4)P in fusion of COPII vesicles with Golgi compartments (2011), Mol. Biol. Cell, 22, 216-229.
[Cheong 2010] Cheong, F.Y.; Sharma, V.; Blagoveshchenskaya, A.; Oorschot, V.M.; Brankatschk, B.; Klumperman, J.; Freeze, H.H.; Mayinger, P. Spatial regulation of Golgi phosphatidylinositol-4-phosphate is required for enzyme localization and glycosylation fidelity (2010), Traffic, 11, 1180-1190.
[Zhong 2012] Zhong, S.; Hsu, F.; Stefan, C.J.; Wu, X.; Patel, A.; Cosgrove, M.S.; Mao, Y. Allosteric activation of the phosphoinositide phosphatase Sac1 by anionic phospholipids (2012), Biochemistry, 51, 3170-3177.
[Cai 2014] Cai, Y.; Deng, Y.; Horenkamp, F.; Reinisch, K.M.; Burd, C.G. Sac1-Vps74 structure reveals a mechanism to terminate phosphoinositide signaling in the Golgi apparatus (2014), J. Cell Biol., 206, 485-491.
[Wood 2012] Wood, C.S.; Hung, C.S.; Huoh, Y.S.; Mousley, C.J.; Stefan, C.J.; Bankaitis, V.; Ferguson, K.M.; Burd, C.G. Local control of phosphatidylinositol 4-phosphate signaling in the Golgi apparatus by Vps74 and Sac1 phosphoinositide phosphatase (2012), Mol. Biol. Cell, 23, 2527-2536.
[Tani 2014] Tani, M.; Kuge, O. Involvement of Sac1 phosphoinositide phosphatase in the metabolism of phosphatidylserine in the yeast Saccharomyces cerevisiae (2014), Yeast, 31, 145-158.
[Del Bel 2018a] Del Bel, L.M.; Griffiths, N.; Wilk, R.; Wei, H.C.; Blagoveshchenskaya, A.; Burgess, J.; Polevoy, G.; Price, J.V.; Mayinger, P.; Brill, J.A. The phosphoinositide phosphatase Sac1 regulates cell shape and microtubule stability in the developing Drosophila eye (2018), Development, 145, 151571 .
[Zewe 2018] Zewe, J.P.; Wills, R.C.; Sangappa, S.; Goulden, B.D.; Hammond, G.R. SAC1 degrades its lipid substrate PtdIns4P in the endoplasmic reticulum to maintain a steep chemical gradient with donor membranes (2018), eLife, 7, e35588 .
[Lim 2019] Lim, J.M.; Park, S.; Lee, M.S.; Balla, T.; Kang, D.; Rhee, S.G. Accumulation of PtdIns(4)P at the Golgi mediated by reversible oxidation of the PtdIns(4)P phosphatase Sac1 by H2O2 (2019), Free Radic. Biol. Med., 130, 426-435 .
[Park 2019] Park, S.; Lim, J.M.; Park, S.H.; Kim, S.; Heo, S.; Balla, T.; Jeong, W.; Rhee, S.G.; Kang, D. Inactivation of the PtdIns(4)P phosphatase Sac1 at the Golgi by H2O2 produced via Ca2+-dependent Duox in EGF-stimulated cells (2019), Free Radic. Biol. Med., 131, 40-49 .
[Hsu 2015] Hsu, F.; Hu, F.; Mao, Y. Spatiotemporal control of phosphatidylinositol 4-phosphate by Sac2 regulates endocytic recycling (2015), J. Cell Biol., 209, 97-110 .
[Sohn 2016] Sohn, M.; Ivanova, P.; Brown, H.A.; Toth, D.J.; Varnai, P.; Kim, Y.J.; Balla, T. Lenz-Majewski mutations in PTDSS1 affect phosphatidylinositol 4-phosphate metabolism at ER-PM and ER-Golgi junctions (2016), Proc. Natl. Acad. Sci. USA, 113, 4314-4319 .
[Theriault 2017] Theriault, C.; Richard, D. Characterization of a putative Plasmodium falciparum SAC1 phosphoinositide-phosphatase homologue potentially required for survival during the asexual erythrocytic stages (2017), Sci. Rep., 7, 12710 .
[Charman 2017] Charman, M.; Goto, A.; Ridgway, N.D. Oxysterol-binding protein recruitment and activity at the endoplasmic reticulum-Golgi interface are independent of Sac1 (2017), Traffic, 18, 519-529 .
[Del Bel 2018b] Del Bel, L.M.; Brill, J.A. Sac1, a lipid phosphatase at the interface of vesicular and nonvesicular transport (2018), Traffic, 19, 301-318 .